Receptor: RACK1
Organism: Homo sapiens
Protein name: Small ribosomal subunit protein RACK1

Ligands in cell-cell communication lists:
AGTRAP (Type-1 angiotensin II receptor-associated protein): listed by CellTalkDB, LIANA consensus; PMID 11733189
AIMP1 (Aminoacyl tRNA synthase complex-interacting multifunctional protein 1): listed by NicheNet v1; predicted
CDH1 (Cadherin-1): listed by NicheNet v1; predicted
IGF1 (Insulin-like growth factor 1): listed by NicheNet v1; predicted
ITGB1 (Integrin beta-1): listed by NicheNet v1; predicted
PTN (Pleiotrophin): listed by NicheNet v1; predicted
PTPRF (Receptor-type tyrosine-protein phosphatase F): listed by NicheNet v1; predicted
PTPRM (Receptor-type tyrosine-protein phosphatase mu): listed by NicheNet v1; predicted
RET (Proto-oncogene tyrosine-protein kinase receptor Ret): listed by NicheNet v1; predicted
TNF (Tumor necrosis factor): listed by NicheNet v1; predicted